Pathway: peptidoglycan biosynthesis
Organism: Prochlorococcus marinus (strain MIT 9301)

Class: Cell wall biogenesis

Member: D-alanine--D-alanine ligase, gene ddl (P9301_14921), UniProt A3PEE0, EC 6.3.2.4
  2 D-alanine + ATP = D-alanyl-D-alanine + ADP + phosphate + H(+) [RHEA:11224]
  Cofactors: Mg(2+), Mn(2+)
  Location: Cytoplasm
  Evidence for the pathway: by sequence model
Member: Phospho-N-acetylmuramoyl-pentapeptide-transferase, gene mraY (P9301_19001), UniProt A3PFJ8, EC 2.7.8.13
  UDP-N-acetyl-alpha-D-muramoyl-L-alanyl-gamma-D-glutamyl-meso-2,6-diaminopimeloyl-D-alanyl-D-alanine + di-trans,octa-cis-undecaprenyl phosphate = di-trans,octa-cis-undecaprenyl diphospho-N-acetyl-alpha-D-muramoyl-L-alanyl-D-glutamyl-meso-2,6-diaminopimeloyl-D-alanyl-D-alanine + UMP [RHEA:28386]
  Cofactors: Mg(2+)
  Location: Cell inner membrane; Multi-pass membrane protein
  Evidence for the pathway: by sequence model
Member: UDP-N-acetylglucosamine 1-carboxyvinyltransferase, gene murA (P9301_14851), UniProt A3PED3, EC 2.5.1.7
  phosphoenolpyruvate + UDP-N-acetyl-alpha-D-glucosamine = UDP-N-acetyl-3-O-(1-carboxyvinyl)-alpha-D-glucosamine + phosphate [RHEA:18681]
  Location: Cytoplasm
  Function: Cell wall formation. Adds enolpyruvyl to UDP-N-acetylglucosamine.
  Evidence for the pathway: by sequence model
Member: UDP-N-acetylglucosamine--N-acetylmuramyl-(pentapeptide) pyrophosphoryl-undecaprenol N-acetylglucosamine transferase, gene murG (P9301_02171), UniProt A3PAR5, EC 2.4.1.227
  di-trans,octa-cis-undecaprenyl diphospho-N-acetyl-alpha-D-muramoyl-L-alanyl-D-glutamyl-meso-2,6-diaminopimeloyl-D-alanyl-D-alanine + UDP-N-acetyl-alpha-D-glucosamine = di-trans,octa-cis-undecaprenyl diphospho-[N-acetyl-alpha-D-glucosaminyl-(1->4)]-N-acetyl-alpha-D-muramoyl-L-alanyl-D-glutamyl-meso-2,6-diaminopimeloyl-D-alanyl-D-alanine + UDP + H(+) [RHEA:31227]
  Location: Cell inner membrane; Peripheral membrane protein; Cytoplasmic side
  Function: Cell wall formation. Catalyzes the transfer of a GlcNAc subunit on undecaprenyl-pyrophosphoryl-MurNAc-pentapeptide (lipid intermediate I) to form undecaprenyl-pyrophosphoryl-MurNAc-(pentapeptide)GlcNAc (lipid intermediate II).
  Evidence for the pathway: by sequence model
